MNXR123271: 4-(gamma-glutamylamino)butanal dehydrogenase

Reaction: NAD(P) (MNXM137) + 3-hydroxypropanal (MNXM1526) + H2O (WATER) = NAD(P)H (MNXM162231) + 3-hydroxypropanoate (MNXM872)
Not balanced or not checked.
EC numbers: 1.2.1.99 (4-(gamma-glutamylamino)butanal dehydrogenase)

The same reaction in each source database:
- MetaCyc RXN0-5455: 3-hydroxypropanal + NAD(P)+ + H2O => 3-hydroxypropanoate + NAD(P)H + 2 H+
- ModelSEED rxn41558: H2O + 3-Hydroxypropanal + NAD-P-OR-NOP = 2 H+ + Hydracrylic acid + NADH-P-OR-NOP
